Data on one enzyme class from the literature (BRENDA)
Reaction: 5-dehydro-4-deoxy-D-glucarate = 2,5-dioxopentanoate + H2O + CO2

Natural substrates and products:
- 5-dehydro-4-deoxy-D-glucarate -> 2,5-dioxopentanoate + H2O + CO2; Acinetobacter baylyi, Polaromonas naphthalenivorans, Comamonas testosteroni, Comamonas testosteroni KF-1 [Aghaie 2008, Pick 2016]
- 5-dehydro-4-deoxy-D-glucarate -> ?; Pseudomonas sp., Delftia acidovorans [Dagley 1975, Jeffcoat 1975, Jeffcoat 1969]

Substrates and products:
- 3-deoxy-2-dehydro-L-threo-hexarate -> 2-oxoglutaric semialdehyde + CO2; Agrobacterium tumefaciens [Taberman 2014a]
- 5-dehydro-4-deoxy-D-glucarate -> 2,5-dioxopentanoate + CO2 (i.e. 3-deoxy-L-threo-2-hexulosarate); Agrobacterium fabrum, Agrobacterium fabrum C58, Agrobacterium fabrum ATCC 33970 [Taberman 2014b]
- 5-dehydro-4-deoxy-D-glucarate -> 2,5-dioxopentanoate + H2O + CO2; Acinetobacter baylyi, Polaromonas naphthalenivorans CJ2 [Pick 2016]
- 5-dehydro-4-deoxy-D-glucarate -> 2,5-dioxopentanoate + H2O + CO2 (4-deoxy-5-oxoglucarate; product: 2,5-dioxovalerate); Delftia acidovorans [Jeffcoat 1975]
- 5-dehydro-4-deoxy-D-glucarate -> 2,5-dioxopentanoate + H2O + CO2 (D-4-deoxy-5-ketoglucarate; product: 2,5-diketovalerate); Pseudomonas sp., Delftia acidovorans [Dagley 1975]
- 5-dehydro-4-deoxy-D-glucarate -> 2,5-dioxopentanoate + H2O + CO2 (D-4-deoxy-5-oxoglucarate; product: 2,5-dioxovalerate); Delftia acidovorans [Jeffcoat 1969]

Inhibitors (-):
- iodoacetamide (inhibition after prolonged incubation); Delftia acidovorans [Dagley 1975]
- iodoacetate (inhibition after prolonged incubation); Delftia acidovorans [Dagley 1975]
- p-chloromercuribenzene sulfonic acid; Delftia acidovorans [Dagley 1975]
- Sodium borohydride (95% inhibition only when 5-dehydro-4-deoxy-D-glucarate is added); Delftia acidovorans [Jeffcoat 1969]

KM:
- 0.203 mM for 5-dehydro-4-deoxy-D-glucarate; Acinetobacter baylyi [Aghaie 2008]
- 0.5 mM for 5-dehydro-4-deoxy-D-glucarate (pH 7.5, 22°C); Agrobacterium fabrum [Taberman 2014b]
- 1 mM for 5-dehydro-4-deoxy-D-glucarate (pH 7.0, 37°C); Acinetobacter baylyi [Pick 2016]
- 1.1 mM for 5-dehydro-4-deoxy-D-glucarate (in 25 mM potassium phosphate buffer, at pH 7.0 and 37°C); Polaromonas naphthalenivorans, Comamonas testosteroni [Pick 2016]
- 1.1 mM for 5-dehydro-4-deoxy-D-glucarate (pH 7.0, 37°C); Comamonas testosteroni, Polaromonas naphthalenivorans CJ2 [Pick 2016]

kcat:
- 1.7 s-1 for 5-dehydro-4-deoxy-D-glucarate (in 25 mM potassium phosphate buffer, at pH 7.0 and 37°C); Polaromonas naphthalenivorans [Pick 2016]
- 1.7 s-1 for 5-dehydro-4-deoxy-D-glucarate (pH 7.0, 37°C); Polaromonas naphthalenivorans CJ2 [Pick 2016]
- 3.1 s-1 for 5-dehydro-4-deoxy-D-glucarate (in 25 mM potassium phosphate buffer, at pH 7.0 and 37°C); Comamonas testosteroni [Pick 2016]
- 3.1 s-1 for 5-dehydro-4-deoxy-D-glucarate (pH 7.0, 37°C); Comamonas testosteroni [Pick 2016]
- 3.9 s-1 for 5-dehydro-4-deoxy-D-glucarate; Acinetobacter baylyi [Aghaie 2008]
- 4.5 s-1 for 5-dehydro-4-deoxy-D-glucarate (pH 7.0, 37°C); Acinetobacter baylyi [Pick 2016]
- 8.83 s-1 for 5-dehydro-4-deoxy-D-glucarate (pH 7.5, 22°C); Agrobacterium fabrum [Taberman 2014b]

kcat/KM:
- 1.5 mM-1 s-1 for 5-dehydro-4-deoxy-D-glucarate (in 25 mM potassium phosphate buffer, at pH 7.0 and 37°C); Polaromonas naphthalenivorans [Pick 2016]
- 1.5 mM-1 s-1 for 5-dehydro-4-deoxy-D-glucarate (pH 7.0, 37°C); Polaromonas naphthalenivorans CJ2 [Pick 2016]
- 17 mM-1 s-1 for 5-dehydro-4-deoxy-D-glucarate (pH 7.5, 22°C); Agrobacterium fabrum [Taberman 2014b]
- 2.8 mM-1 s-1 for 5-dehydro-4-deoxy-D-glucarate (in 25 mM potassium phosphate buffer, at pH 7.0 and 37°C); Comamonas testosteroni [Pick 2016]
- 2.8 mM-1 s-1 for 5-dehydro-4-deoxy-D-glucarate (pH 7.0, 37°C); Comamonas testosteroni [Pick 2016]
- 4.5 mM-1 s-1 for 5-dehydro-4-deoxy-D-glucarate (pH 7.0, 37°C); Acinetobacter baylyi [Pick 2016]

Specific activity:
- 15.1 µmol/min/mg (pH 7.5, temperature not specified in the publication); Agrobacterium fabrum [Taberman 2014a]
- 5.9 µmol/min/mg; Delftia acidovorans [Dagley 1975, Jeffcoat 1969]

Function:
- metabolism (the enzyme is involved in the oxidative pathway of D-galacturonic acid); Agrobacterium tumefaciens [Taberman 2014a]

Variants:
- S211A (the specific activity of the purified Ser211Ala mutant enzyme is approximately 30 times lower than the activity of the wild-type enzyme); Agrobacterium fabrum [Taberman 2014b]

Subunits:
- x * 33000, SDS-PAGE; Agrobacterium tumefaciens [Taberman 2014a]
- homotetramer; Acinetobacter baylyi [Aghaie 2008]
- tetramer (4 * 30500, SDS-PAGE); Delftia acidovorans [Jeffcoat 1975]

Molecular weight:
- 113000 Da (sedimentation equilibrium centrifugation); Delftia acidovorans [Jeffcoat 1975]
- 118000 Da (sedimentation equilibrium); Delftia acidovorans [Dagley 1975]
- 30500 Da (4 * 30500, SDS-PAGE); Delftia acidovorans [Jeffcoat 1975]
- 33000 Da (SDS-PAGE); Agrobacterium tumefaciens [Taberman 2014a]
- 33000 Da (Strep-tagged recombinant enzyme, SDS-PAGE); Agrobacterium fabrum [Taberman 2014a]
- 33526 Da (Strep-tagged recombinant enzyme, calculated from sequence); Agrobacterium fabrum [Taberman 2014a]
- 51360 Da (calculated); Acinetobacter baylyi [Aghaie 2008]
- 55000 Da (determined by SDS-PAGE); Acinetobacter baylyi [Aghaie 2008]

pH optimum:
- 7 (assay at); Acinetobacter baylyi, Comamonas testosteroni, Polaromonas naphthalenivorans CJ2 [Pick 2016]
- 7-7.3; Delftia acidovorans [Dagley 1975]
- 7.5-8; Agrobacterium fabrum [Taberman 2014b]

pH range:
- 6.5-8 (sharp decrease in activity below pH 6.5 and above pH 8); Delftia acidovorans [Dagley 1975]

Temperature optimum:
- 37 °C (assay at); Acinetobacter baylyi, Comamonas testosteroni, Polaromonas naphthalenivorans CJ2 [Pick 2016]

Thermal stability:
- 37 °C (activity is stable over 150 h. NH4HCO3 (0.5 mM) shows no effect on stability); Comamonas testosteroni, Polaromonas naphthalenivorans CJ2 [Pick 2016]
- 37-65 °C (the enzyme is stable over 150 h at 37°C, whereas after 4 h at 65°C the initial activity decreases below 50%); Polaromonas naphthalenivorans, Comamonas testosteroni [Pick 2016]
- 40 °C (the enzyme retains more than 60% of its activity after 22 h); Agrobacterium fabrum [Taberman 2014b]
- 50 °C (activity is reduced to 20% after 22 h); Agrobacterium fabrum [Taberman 2014b]
- 65 °C (after 4 h the initial activity decreases below 50%. T1/2: 2.79 h. NH4HCO3 (0.5 mM) shows no effect on stability); Comamonas testosteroni [Pick 2016]
- 65 °C (after 4 h the initial activity decreases below 50%. T1/2: 3.83 h. NH4HCO3 (0.5 mM) shows no effect on stability); Polaromonas naphthalenivorans CJ2 [Pick 2016]
- 65 °C (t1/2: 2.71 h in presence of 0.5 mM NH4HCO3); Acinetobacter baylyi [Pick 2016]
- 70 °C (less than 1% activity is detected after 30 min); Agrobacterium fabrum [Taberman 2014b]

Stability:
- NH4HCO3 at a concentration of 0.5 mM, maintains stability of the enzyme; Acinetobacter baylyi [Pick 2016]

Storage:
- -15°C, several weeks; Delftia acidovorans [Dagley 1975]
- -20°C, 50 mM Tris-HCl, pH 7.5, 4 months, the enzyme remains stable; Polaromonas naphthalenivorans, Comamonas testosteroni [Pick 2016]
- -80°C, 50 mM Tris-HCl, pH 7.5, 4 months, the enzyme remains stable; Polaromonas naphthalenivorans, Comamonas testosteroni [Pick 2016]
- 8°C, 50 mM Tris-HCl, pH 7.5, 14 days, the enzyme remains stable; Polaromonas naphthalenivorans, Comamonas testosteroni [Pick 2016]

Crystal structure:
- crystal structures of keto-deoxy-d-galactarate dehydratase and its complexes with pyruvate and 2-oxoadipic acid, two substrate analogues, are determined to 1.7 A, 1.5 A, and 2.1 A resolution, respectively; Agrobacterium fabrum [Taberman 2014b]
- crystallized by the hanging-drop vapour-diffusion method. The crystals belong to the monoclinic space group C2, with unit-cell parameters a = 169.1, b = 117.8, c= 74.3 A, beta = 112.4° and an asymmetric unit of four monomers. X-ray diffraction data are collected to 1.9 A resolution using synchrotron radiation; Agrobacterium tumefaciens [Taberman 2014a]
- crystals are grown by the hanging drop vapor diffusion method at 20°C, crystal structures are determined to 1.7 A, 1.5 A, and 2.1 A resolution, respectively; Agrobacterium fabrum [Taberman 2014b]
- hanging drop vapour-diffusion method; Agrobacterium fabrum [Taberman 2014a]

Cloning:
- Escherichia coli ArcticExpress(DE3); Acinetobacter baylyi, Comamonas testosteroni, Polaromonas naphthalenivorans CJ2 [Pick 2016]
- expressed in Escherichia coli ArcticExpress(DE3) cells; Polaromonas naphthalenivorans, Comamonas testosteroni [Pick 2016]
- expression in Escherichia coli; Agrobacterium fabrum [Taberman 2014a, Taberman 2014b]
- into the vector pEXP5-NT/TOPO for expression in Escherichia coli BL21DE3 cells; Acinetobacter baylyi [Aghaie 2008]

Purification:
- expressed in Escherichia coli with a C-terminal Strep-tag to facilitate affinity purification of the protein; Agrobacterium fabrum [Taberman 2014a]
- HisTrap column chromatography; Polaromonas naphthalenivorans, Comamonas testosteroni [Pick 2016]
- using a HisTrap FF and a Mono Q column, finally the protein is submitted to gel filtration on a Superdex 200 column; Acinetobacter baylyi [Aghaie 2008]

Application:
- analysis (by establishing a pH-shift assay, an easy measurement method for 5-dehydro-4-deoxy-D-glucarate dehydratases/decarboxylase is developed. It can be used for measurements of the purified enzymes or using crude extracts. It is especially suitable as the method of choice within an engineering approach for further optimization of the enzyme); Comamonas testosteroni [Pick 2016]
- analysis (by establishing a pH-shift assay, an easy measurement method for 5-keto-4-deoxy-D-glucarate dehydratases/decarboxylase is developed. It can be used for measurements of the purified enzymes or using crude extracts. It is especially suitable as the method of choice within an engineering approach for further optimization of the enzyme); Acinetobacter baylyi, Polaromonas naphthalenivorans CJ2 [Pick 2016]

Enzyme: EC 4.2.1.41: 5-dehydro-4-deoxyglucarate dehydratase.
Class: Lyases > Carbon-oxygen lyases > Hydro-lyases
Synonyms: Dehydratase, deoxyketoglucarate, Deoxyketoglucarate dehydratase, Deoxyoxoglucarate dehydratase, 5-Keto-4-deoxy-glucarate dehydratase, D-4-Deoxy-5-ketoglucarate hydro-lyase, D-4-Deoxy-5-oxoglucarate hydro-lyase (decarboxylating), 4-Deoxy-5-oxoglucarate hydro-lyase (decarboxylating), D-4-Deoxy-5-ketoglucarate hydro-lyase (decarboxylating), KDGDH, 5-dehydro-4-deoxyglucarate dehydratase, D-5-keto-4-deoxyglucarate dehydratase, KDG dehydratase, KdgD, 5-keto-4-deoxy-D-glucarate dehydratase/decarboxylase, 5-keto-4-deoxy-D-glucarate dehydratases/decarboxylase, keto-deoxy-D-galactarate dehydratase
BRENDA pathways: degradation of sugar acids
KEGG pathways: Ascorbate and aldarate metabolism
MetaCyc pathways: D-galactarate degradation II; D-galacturonate degradation II; D-glucarate degradation II; D-glucuronate degradation II
Protein:
- Pseudomonas sp., Delftia acidovorans, Agrobacterium tumefaciens [Dagley 1975, Jeffcoat 1969, Taberman 2014a]
- ATCC 17455; Delftia acidovorans [Dagley 1975]
- NCIB 10013; Delftia acidovorans [Jeffcoat 1975]
- ACIAD0130 (Q6FFQ1); Acinetobacter baylyi [Aghaie 2008, Pick 2016]
- Atu3140 (Q8UB77); Agrobacterium fabrum, Agrobacterium fabrum ATCC 33970, Agrobacterium fabrum C58 [Taberman 2014a, Taberman 2014b]
- B7WZA5; Comamonas testosteroni, Comamonas testosteroni KF-1 [Pick 2016]
- Pnap_1596 (A1VMN2); Polaromonas naphthalenivorans, Polaromonas naphthalenivorans CJ2 [Pick 2016]
Names used:
- 5-dehydro-4-deoxyglucarate dehydratase; Acinetobacter baylyi [Aghaie 2008]
- 5-keto-4-deoxy-D-glucarate dehydratase/decarboxylase; Polaromonas naphthalenivorans, Comamonas testosteroni [Pick 2016]
- 5-keto-4-deoxy-D-glucarate dehydratases/decarboxylase; Acinetobacter baylyi, Comamonas testosteroni, Polaromonas naphthalenivorans CJ2 [Pick 2016]
- D-5-keto-4-deoxyglucarate dehydratase; Acinetobacter baylyi [Aghaie 2008]
- KDG dehydratase; Acinetobacter baylyi, Agrobacterium tumefaciens, Agrobacterium fabrum [Aghaie 2008, Taberman 2014a, Taberman 2014b]
- KdgD; Acinetobacter baylyi, Polaromonas naphthalenivorans, Comamonas testosteroni, Polaromonas naphthalenivorans CJ2 [Pick 2016]
- keto-deoxy-D-galactarate dehydratase; Agrobacterium tumefaciens, Agrobacterium fabrum [Taberman 2014a, Taberman 2014b]

References:
[Dagley 1975] Dagley, S.; Jeffcoat, R. D-4-Deoxy-5-ketoglucarate hydro-lyase (decarboxylating) (1975), Methods Enzymol., 42C, 272-276.
[Jeffcoat 1975] Jeffcoat, R. Studies on the subunit structure of 4-deoxy-5-oxoglucarate hydro-lyase (decarboxylating) from Pseudomonas acidovorans (1975), Biochem. J., 145, 305-309.
[Jeffcoat 1969] Jeffcoat, R.; Hassall, H.; Dagley, S. Purification and properties of D-4-deoxy-5-oxoglucarate hydro-lyase (decarboxylating) (1969), Biochem. J., 115, 977-983.
[Aghaie 2008] Aghaie, A.; Lechaplais, C.; Sirven, P.; Tricot, S.; Besnard-Gonnet, M.; Muselet, D.; de Berardinis, V.; Kreimeyer, A.; Gyapay, G.; Salanoubat, M.; Perret, A. New Insights into the Alternative D-Glucarate Degradation Pathway (2008), J. Biol. Chem., 283, 15638-15646.
[Pick 2016] Pick, A.; Beer, B.; Hemmi, R.; Momma, R.; Schmid, J.; Miyamoto, K.; Sieber, V. Identification and characterization of two new 5-keto-4-deoxy-D-glucarate dehydratases/decarboxylases (2016), BMC Biotechnol., 16, 80 .
[Taberman 2014a] Taberman, H.; Andberg, M.; Parkkinen, T.; Richard, P.; Hakulinen, N.; Koivula, A.; Rouvinen, J. Purification, crystallization and preliminary X-ray diffraction analysis of a novel keto-deoxy-D-galactarate (KDG) dehydratase from Agrobacterium tumefaciens (2014), Acta Crystallogr. Sect. F, 70, 49-52 .
[Taberman 2014b] Taberman, H.; Andberg, M.; Parkkinen, T.; Jänis, J.; Penttilä, M.; Hakulinen, N.; Koivula, A.; Rouvinen, J. Structure and function of a decarboxylating Agrobacterium tumefaciens keto-deoxy-D-galactarate dehydratase (2014), Biochemistry, 53, 8052-8060 .